HTATSF1 and TOPBP1 promote RPA-RAD51 exchange in double-strand break repair via homologous recombination (Human).
GO-CAM causal activity model. Organism: Homo sapiens.

Steps, upstream to downstream:
1. NAD+-protein mono-ADP-ribosyltransferase activity, enabled by PARP1 [PMID 24906880]
   happens during: mitotic S phase [PMID 35597237]
   input: RPA1 [PMID 24906880]
   part of: double-strand break repair [PMID 24906880]
   directly positively regulates (+) step 2 (RPA1 chromatin-protein adaptor activity) [PMID 24906880]

2. chromatin-protein adaptor activity, enabled by RPA1 [PMID 35597237]
   input: HTATSF1 [PMID 35597237]
   occurs in: site of double-strand break [PMID 35597237]
   part of: protein localization to site of double-strand break [PMID 35597237]
   directly positively regulates (+) step 4 (HTATSF1 chromatin-protein adaptor activity) [PMID 35597237]

3. protein serine/threonine kinase activity, enabled by CSNK2A1 [PMID 35597237]
   happens during: mitotic S phase [PMID 35597237]
   input: HTATSF1 [PMID 35597237]
   part of: DNA damage response [PMID 35597237]
   directly positively regulates (+) step 4 (HTATSF1 chromatin-protein adaptor activity) [PMID 35597237]

4. chromatin-protein adaptor activity, enabled by HTATSF1 [PMID 35597237]
   happens during: mitotic S phase [PMID 35597237]
   input: TOPBP1 [PMID 35597237]
   occurs in: site of double-strand break [PMID 35597237]
   part of: protein localization to site of double-strand break (part of double-strand break repair via homologous recombination) [PMID 35597237]
   directly positively regulates (+) step 7 (TOPBP1 chromatin-protein adaptor activity) [PMID 35597237]

5. protein serine/threonine kinase activity, enabled by PLK1 [PMID 22325354]
   input: RAD51 [PMID 22325354]
   part of: double-strand break repair [PMID 22325354]
   provides input for step 6 (CSNK2A1 protein serine/threonine kinase activity) [PMID 22325354]

6. protein serine/threonine kinase activity, enabled by CSNK2A1 [PMID 22325354]
   input: RAD51 [PMID 22325354]
   part of: double-strand break repair [PMID 22325354]
   provides input for step 7 (TOPBP1 chromatin-protein adaptor activity) [PMID 22325354]

7. chromatin-protein adaptor activity, enabled by TOPBP1 [PMID 35597237]
   happens during: mitotic S phase [PMID 35597237]
   input: RAD51 [PMID 26811421]
   occurs in: site of double-strand break [PMID 35597237]
   part of: double-strand break repair via homologous recombination [PMID 26811421]
   directly negatively regulates (-) step 9 (DNA replication factor A complex damaged DNA binding) [PMID 35597237]
   directly positively regulates (+) step 8 (RAD51 DNA strand exchange activity) [PMID 35597237]

8. DNA strand exchange activity, enabled by RAD51 [PMID 18417535]
   occurs in: site of double-strand break [PMID 27797818]
   part of: double-strand break repair via homologous recombination [PMID 18417535]

9. damaged DNA binding, enabled by DNA replication factor A complex [PMID 35597237]
   occurs in: site of double-strand break [PMID 35597237]
   part of: double-strand break repair via homologous recombination [PMID 35597237]

Gene products: CSNK2A1, HTATSF1, PARP1, PLK1, RAD51, RPA1, TOPBP1